Reaction: FADH2 (MNXM1105762) + 2 H(+) (MNXM1) + chenodeoxycholate (MNXM727182) = FAD (MNXM1364149) + lithocholate (MNXM741060) + H2O (WATER)
Mass and charge balanced.

The same reaction in each source database:
- KEGG: Chenodeoxycholate + FADH2 <=> Lithocholic acid + FAD + H2O
- Rhea: lithocholate + FAD + H2O + H(+) = chenodeoxycholate + FADH2
- ModelSEED: FADH2 + Chenodiol = H2O + FAD + Lithocholate

Names: lithocholate:FAD oxidoreductase (7alpha-dehydroxylating); 7alpha-dehydroxylase; R03978; bile acid 7-dehydroxylase; bile-acid 7alpha-dehydroxylase; cholate 7alpha-dehydroxylase; deoxycholate:FAD oxidoreductase (7alpha-dehydroxylating); deoxycholate:NAD+ oxidoreductase
EC numbers: 1.17.99.5 (Transferred entry: 1.1.1.395)
Source identifiers: KEGG R03978, Rhea 11572, ModelSEED rxn02797
MetaNetX MNXR192150
